MNN2 (SGD:S000000219)
Organism: Saccharomyces cerevisiae S288C
Type: Gene Ontology causal activity model

Annotated activities:
- MNN2 has alpha-1,2-mannosyltransferase activity [mutant phenotype: PMID 9756928]
- MNN2 acts in glycoprotein biosynthetic process [mutant phenotype: PMID 9756928]
Other statements:
- MNN2 (located in Golgi apparatus) [direct assay: PMID 9756928]